Pathway figure: The fungal cell wall and downstream cellular responses following engagement of Dectin-1 and TLRs on antigen presenting cells (APC)
Paper: Pattern recognition: recent insights from Dectin-1. Delyth M Reid, et al. Curr Opin Immunol. 2009 Feb;21(1):30-37. PMC2684021, F1
Possible Homo sapiens genes, matched automatically to the figure's text: APC, SYK, CARD9, TNF, IL6, IL10, IL2, MYD88

Caption: Schematic representation of the fungal cell wall and downstream cellular responses following engagement of Dectin-1 and TLRs on antigen presenting cells (APC). At the top, the interaction between the yeast cell of a fungus, such as C. albicans, is shown as well as the general architecture of the fungal cell wall, consisting of overlapping layers of highly mannosylated proteins, beta glucans (structure within the insert to the right) and chitin. Antigen presenting cells (APCs), including monocytes, macrophages and DCs, engage fungi and activate host responses via several PRRs including the Toll-like receptors (TLR) and Dectin-1. Dectin-1 is alternatively spliced into two functional isoforms, which differ by the presence or absence of a stalk region (shown in dark blue). Dectin-1 recognises linear or branched 1,3-linked β-glucan, which triggers intracellular signalling through at least two pathways, involving Syk kinase and Raf-1, inducing the production of several cytokines, including IL-10, TNF, IL-2, IL-6 and IL-23. TLRs, on the contrary, which recognise various mannosylated and other fungal cell wall structures, signal through the MyD88-Mal mediated NF-κB pathway and induce the production of both pro and anti-inflammatory cytokines, including TNF, IL-10, IL-12 and TGFβ. Co-stimulation of both receptors can amplify the production of cytokines, including TNF, IL-23, IL-10 and IL-6 while downregulating the production IL-12, influencing the resultant generation of adaptive immunity.
